beta-Oxidation, peroxisome, bile acid
KEGG network element N00779, Homo sapiens
Type: Reference

[Definition]
Trihydroxycholestanoyl-CoA -- AMACR >> ACOX2 >> HSD17B4 >> SCP2 -> Choloyl-CoA

[Steps]
Step 1: Trihydroxycholestanoyl-CoA ((25R)-3alpha, 7alpha, 12alpha-Trihydroxy-5beta-cholestan-26-oyl-CoA) is converted or moved to Choloyl-CoA by AMACR, then ACOX2, then HSD17B4, then SCP2.

[Metabolites]
* (25R)-3alpha,7alpha,12alpha-Trihydroxy-5beta-cholestan-26-oyl-CoA (C15613)
* Choloyl-CoA (C01794)

[Genes]
* AMACR; alpha-methylacyl-CoA racemase (GeneID 23600)
* ACOX2; acyl-CoA oxidase 2 (GeneID 8309)
* HSD17B4; hydroxysteroid 17-beta dehydrogenase 4 (GeneID 3295)
* SCP2; sterol carrier protein 2 (GeneID 6342)

[Network maps]
* beta-Oxidation in peroxisome (nt06021)

[Pathways]
* Primary bile acid biosynthesis (hsa00120)
